Decreased, release of kisspeptin from anteroventral periventricular nucleus (AVPV) neurons
Key event 968, AOP-Wiki

Level of organisation: Cellular
Organ: hypothalamus
Component: process neurotransmitter secretion (GO:0007269), object Metastin (CHEBI:80304), action decreased
Upstream events: Activation, estrogen receptor alpha
Downstream events: Decreased, GnRH pulsatility/release
Taxa (evidence): mammals (high)
Life stages: Adult, reproductively mature (moderate), Juvenile (moderate)
Sex: Unspecific (high)

Part of:
- Aromatase Inhibition leading to Ovulation Inhibition and Decreased Fertility in Female Rats (AOP 153, as key event)
- Activation, estrogen receptor alpha leads to prolonged estrus cycle via decreased kisspeptin release (AOP 609, as key event)

How it works:
Kisspeptin (also known as metastin) is a key signalling neuropeptide hormone in mammals and some other vertebrates. The kisspeptin gene (KISS1) encodes a 145 amino acid prepolypeptide that is converted to 4 active peptides with names based on the number of amino acids (kisspeptin-54, 14, 13, 10); each active peptide is able to activate kisspeptin receptor (GPR54, KISS1R) because of a conserved c-terminal region Arg-Phe-NH2 group (Hu et al. 2018). Positive feedback for kisspeptin hormone production is due to increased levels of estrogen binding to Estrogen Receptor Alpha (ERa) receptors in neurons from the anteroventral periventricular nucleus (AVPV) region of the hypothalamus, while negative feedback for kisspeptin hormone production is due to ERa receptor activation of the neurons from the arcuate nucleus (ARC) region of the hypothalamus (Uenoyama et al. 2021). Kisspeptin signalling is important for prompting hormone production for coordinating the estrus cycle.

How it is measured or detected:
Kisspeptin can be measured via immunoassay or Western blotting, with immunoassay the preferred technique. Studies that utilized immunoassay include (Feng et al. 2015; Cao et al. 2018; Wang et al. 2018), and include commercially available ELISA kits (e.g. Abcam ab288589 (human); Assay Genie HUDL01615 (human); LS Bio LS-F8897 (mouse)). Mention of trade names or commercial products does not constitute endorsement or recommendation for use.
Real time PCR can be used to measure kisspeptin transcript abundance, which is an indirect – and only semi-quantitative indicator of kisspeptin hormone levels (studies that utilized this approach include Feng et al. 2015; Cao et al. 2018; Wang et al. 2018).

Taxonomic applicability:
Life Stage: Adult, reproductively mature and juveniles.
Sex: Applies to both males and females.
Taxonomic: Primarily studied in laboratory rodents and humans. Plausible for most mammals due to conserved hormone pathways regulating hypothalamus-pituitary-gonadal axis processes. For vertebrates, kisspeptins and kisspeptin receptors are absent from bird species; present in mammals and fish (Sivalingam et al. 2022).

References:
Cao XY, Hua X, Xiong JW, Zhu WT, Zhang J, Chen L. 2018. Impact of Triclosan on Female Reproduction through Reducing Thyroid Hormones to Suppress Hypothalamic Kisspeptin Neurons in Mice. Frontiers in Molecular Neuroscience 11(6).
Feng X, Wang X, Cao X, Xia Y, Zhou R, Chen L. 2015. Chronic Exposure of Female Mice to an Environmental Level of Perfluorooctane Sulfonate Suppresses Estrogen Synthesis Through Reduced Histone H3K14 Acetylation of the StAR Promoter Leading to Deficits in Follicular Development and Ovulation. Toxicological Sciences 148(2): 368-379.
Hu KL, Zhao H, Chang HM, Yu Y, Qiao J. 2018. Kisspeptin/Kisspeptin Receptor System in the Ovary. Frontiers in Endocrinology 8: 365.
Sivalingam M, Ogawa S, Trudeau VL, Parhar IS. 2022. Conserved functions of hypothalamic kisspeptin in vertebrates. General and Comparative Endocrinology 317: 113973.
Sivalingam M, Ogawa S, Trudeau VL, Parhar IS. 2022. Conserved functions of hypothalamic kisspeptin in vertebrates. General and Comparative Endocrinology 317: 113973.
Uenoyama, Y., Inoue, N., Nakamura, S., and Tsukamura, H. 2021. Kisspeptin Neurons and Estrogen–Estrogen Receptor α Signaling: Unraveling the Mystery of Steroid Feedback System Regulating Mammalian Reproduction. International Journal of Molecular Sciences 22(17): 9229.
Wang X, Bai Y, Tang C, Cao X, Chang F, Chen L. 2018. Impact of Perfluorooctane Sulfonate on Reproductive Ability of Female Mice through Suppression of Estrogen Receptor α-Activated Kisspeptin Neurons. Toxicological Sciences 165(2): 475-486.
NOTE: Italics indicate edits from John Frisch October 2025. A full list of updates can be found in the Change Log on the View History page.